Pathway: tricarboxylic acid cycle
Organism: Salmonella newport (strain SL254)

Class: Carbohydrate metabolism

Sub-pathway: succinate from succinyl-CoA (ligase route)
Step 1 of 1: Succinate--CoA ligase [ADP-forming] subunit beta, gene sucC (SNSL254_A0797), UniProt B4SZE2, EC 6.2.1.5
  succinyl-CoA + ADP + phosphate => succinate + ATP + CoA [RHEA:17661]
  succinyl-CoA + GDP + phosphate => GTP + succinate + CoA [RHEA:22120]
  Cofactors: Mg(2+)
  Function: Succinyl-CoA synthetase functions in the citric acid cycle (TCA), coupling the hydrolysis of succinyl-CoA to the synthesis of either ATP or GTP and thus represents the only step of substrate-level phosphorylation in the TCA. The beta subunit provides nucleotide specificity of the enzyme and binds the substrate succinate, while the binding sites for coenzyme A and phosphate are found in the alpha subunit.
  Evidence for the pathway: by sequence model
